Type: synthetic organic, approved drug

Targets:
Sodium/glucose cotransporter 1 [SLC5A1] (inhibitor, inhibition; pIC50 5.1; human; PMID 22889351)
Sodium/glucose cotransporter 2 [SLC5A2] (inhibitor, inhibition, selective; pIC50 8.5; human; PMID 22889351)

Ligand: tofogliflozin